Relations of Homo sapiens MIR3911 in Comparative Toxicogenomics Database, through Pathway Commons

MIR3911 is affected by 17beta-estradiol [PMID 28711546]; Resveratrol [PMID 26667767]; beryllium sulfate [PMID 33197057]; cisplatin [PMID 27392435]; doxorubicin [PMID 26842497]; lipopolysaccharide [PMID 26667767]; methylisothiazolinone [PMID 31629900]; sodium arsenite [PMID 34032870].